MNXR175941: sortase B

Reaction: a pentaglycine cross-bridge of peptidoglycan (MNXM11169) + Protein-with-NXTN-motif (MNXM21348) = a protein with NPXT carboxyl end attached to a pentaglycine cross-bridge of peptidoglycan (MNXM16871) + glycine (MNXM29)
Not balanced or not checked.
Compounds:
- a pentaglycine cross-bridge of peptidoglycan (MNXM11169; metacycM:CPD-12106)
- Protein-with-NXTN-motif (MNXM21348; seedM:cpd27983)
- a protein with NPXT carboxyl end attached to a pentaglycine cross-bridge of peptidoglycan (MNXM16871; metacycM:CPD-12109)
- glycine (MNXM29; chebi:57305), C2H5NO2, charge 0, SMILES [NH3+]CC(=O)[O-]
EC numbers: 3.4.22.71 (sortase B)

The same reaction in each source database:
- ModelSEED rxn21437 (sortase B; RXN-11148.c; SrtB): CPD-12106 + Protein-with-NXTN-motif = Glycine + CPD-12109
